# D-apionolactonase
KEGG ortholog K23246
Symbol: apnL
EC: 3.1.1.115

Functional classification
KEGG Orthology (KO) > Not Included in Pathway or Brite > Unclassified: metabolism > Enzymes with EC numbers
Enzymes > 3. Hydrolases > 3.1  Acting on ester bonds > 3.1.1  Carboxylic-ester hydrolases > 3.1.1.115  D-apionolactonase

References
Carter MS et al. Functional assignment of multiple catabolic pathways for D-apiose. Nat Chem Biol 14:696-705 (2018) PMID:29867142
